manganese sulfate
Macaca mulatta, Comparative Toxicogenomics Database, MeSH C039798

Manganese sulfate results in decreased expression of protein:
- SLC1A2, SLC1A3, TH (PMID 17347134)

Manganese sulfate results in increased expression of mRNA:
- SLC1A2, SLC1A3, TH (PMID 17347134)

Manganese sulfate results in decreased expression of mRNA:
- SLC1A2 (PMID 17347134)
